HSPA4L (Homo sapiens): relations recorded in Comparative Toxicogenomics Database
Pathway Commons computed the links between genes from records about chemicals. Many just mean that two genes share a chemical or a treatment in the cited papers.

HSPA4L has its expression controlled by NOG [PMID 27188386]; PIK3CA [PMID 20453058]; TGFB1 [PMID 30165855].
HSPA4L has its state changed by OGA.
HSPA4L is affected by (-)-epigallocatechin 3-gallate [PMID 22079256]; 17beta-estradiol [PMID 20106945, 30165855]; 2,3,7,8-tetrachlorodibenzodioxine [PMID 20106945, 21632981, 32109520]; 4-phenylbutyric acid [PMID 14583596]; Arsenic Trioxide [PMID 26705709]; Enterolactone [PMID 19167446]; Nonidet P-40 [PMID 26552463]; Silver [PMID 26014281, 28959546]; Zinc deficiency [PMID 18593933]; acrylamide [PMID 32763439]; aflatoxin B1 [PMID 19770486, 20106945, 21641981, 22100608, 27153756]; aflatoxin M1 [PMID 30928695]; all-trans-retinoic acid [PMID 21934132, 23724009, 33167477]; aristolochic acid A [PMID 33212167]; benzo[a]pyrene [PMID 14625279, 15894712, 19770486, 20106945, 21569818, 21632981 and 4 more]; bisphenol A [PMID 29275510]; cadmium atom [PMID 21120746]; caffeine [PMID 35688186]; carbamazepine [PMID 25979313]; chromium(6+) [PMID 30690063]; cisplatin [PMID 21858171]; copper(II) sulfate [PMID 19549813]; coumestrol [PMID 19167446]; cyclosporin A [PMID 20106945, 25562108, 27989131]; dorsomorphin [PMID 27188386].
HSPA4L is affected by doxorubicin [PMID 25529476]; entinostat [PMID 26272509, 27188386]; enzyme inhibitor [PMID 23301498]; ethanol [PMID 23378141, 28986285]; folic acid [PMID 23378141]; genistein [PMID 18847459]; irinotecan [PMID 15956246]; ivermectin [PMID 32959892]; leflunomide [PMID 28988120]; mercury dibromide [PMID 26272509, 27188386]; methyl methanesulfonate [PMID 23649840]; methylisothiazolinone [PMID 31629900]; methylmercury chloride [PMID 28001369]; motexafin gadolinium [PMID 16357179]; naphthoquinone [PMID 23811387]; p-chloromercuribenzoic acid [PMID 26272509, 27188386]; panobinostat [PMID 26272509, 27188386]; paracetamol [PMID 21420995, 22230336, 26690555, 33387578]; phenylmercury acetate [PMID 26272509, 27188386]; piroxicam [PMID 21858171]; potassium chromate [PMID 22079256, 22714537]; quercetin [PMID 21632981]; resorcinol [PMID 22623647]; sodium arsenite [PMID 16014739, 26535918, 29361514, 34032870]; temozolomide [PMID 31758290].
HSPA4L is affected by thimerosal [PMID 27188386]; trichostatin A [PMID 24935251, 26272509, 27188386]; urethane [PMID 28818685]; valproic acid [PMID 17963808, 23179753, 24383497, 24935251, 25979313, 26272509 and 3 more]; vorinostat [PMID 27188386]; zinc acetate [PMID 16357179].